Organism: Thermosynechococcus vestitus (strain NIES-2133 / IAM M-273 / BP-1)

Sub-pathway: L-isoleucine from 2-oxobutanoate
Step 2 of 4: Ketol-acid reductoisomerase (NADP(+)), gene ilvC (tll2254), UniProt Q8DGR0, EC 1.1.1.86
  (2R)-2,3-dihydroxy-3-methylbutanoate + NADP(+) = (2S)-2-acetolactate + NADPH + H(+) [RHEA:22068]
  (2R,3R)-2,3-dihydroxy-3-methylpentanoate + NADP(+) = (S)-2-ethyl-2-hydroxy-3-oxobutanoate + NADPH + H(+) [RHEA:13493]
  Cofactors: Mg(2+)
  Function: Involved in the biosynthesis of branched-chain amino acids (BCAA). Catalyzes an alkyl-migration followed by a ketol-acid reduction of (S)-2-acetolactate (S2AL) to yield (R)-2,3-dihydroxy-isovalerate. In the isomerase reaction, S2AL is rearranged via a Mg-dependent methyl migration to produce 3-hydroxy-3-methyl-2-ketobutyrate (HMKB). In the reductase reaction, this 2-ketoacid undergoes a metal-dependent reduction by NADPH to yield (R)-2,3-dihydroxy-isovalerate.
  Evidence for the pathway: by sequence model
Step 3 of 4: Dihydroxy-acid dehydratase, gene ilvD (tll1057), UniProt Q8DK13, EC 4.2.1.9
  (2R)-2,3-dihydroxy-3-methylbutanoate => 3-methyl-2-oxobutanoate + H2O [RHEA:24809]
  (2R,3R)-2,3-dihydroxy-3-methylpentanoate => (S)-3-methyl-2-oxopentanoate + H2O [RHEA:27694]
  Cofactors: [2Fe-2S] cluster, Mg(2+)
  Evidence for the pathway: by sequence model

Pathway: L-isoleucine biosynthesis (amino-acid biosynthesis) in Thermosynechococcus vestitus (strain NIES-2133 / IAM M-273 / BP-1).
